MAPK15
Type: protein
Organism: Homo sapiens
Identifier: Q8TD08
Protein name: Mitogen-activated protein kinase 15

Targets:
- MAPK15 up-regulates JUN by phosphorylation at Ser63, Ser73. PMID 12169099
- MAPK15 up-regulates MAPK15 by phosphorylation at Thr175, Tyr177. PMID 16336213
- MAPK15 down-regulates the activity of ELAVL1 by phosphorylation. PMID 26595526